1-(9Z-octadecenoyl)-sn-glycero-3-phosphate + tetradecanoyl-CoA = 1-(9Z)-octadecenoyl-2-tetradecanoyl-sn-glycero-3-phosphate + CoA
Rhea reaction RHEA:37171

Left side:
- 1-(9Z-octadecenoyl)-sn-glycero-3-phosphate [1-oleoyl-sn-glycero-3-phosphate(2−)]: CHEBI:74544; formula C21H39O7P, charge -2; SMILES CCCCCCCC/C=C\CCCCCCCC(=O)OC[C@@H](O)COP(=O)([O-])[O-]
- tetradecanoyl-CoA [myristoyl-CoA(4−)]: CHEBI:57385; formula C35H58N7O17P3S, charge -4; SMILES CCCCCCCCCCCCCC(=O)SCCNC(=O)CCNC(=O)[C@H](O)C(C)(C)COP(=O)([O-])OP(=O)([O-])OC[C@H]1O[C@@H](n2cnc3c(N)ncnc32)[C@H](O)[C@@H]1OP(=O)([O-])[O-]
Right side:
- 1-(9Z)-octadecenoyl-2-tetradecanoyl-sn-glycero-3-phosphate [1-oleoyl-2-myristoyl-sn-glycero-3-phosphate(2−)]: CHEBI:74579; formula C35H65O8P, charge -2; SMILES CCCCCCCC/C=C\CCCCCCCC(=O)OC[C@H](COP(=O)([O-])[O-])OC(=O)CCCCCCCCCCCCC
- CoA [coenzyme A(4−)]: CHEBI:57287; formula C21H32N7O16P3S, charge -4; SMILES CC(C)(COP(=O)([O-])OP(=O)([O-])OC[C@H]1O[C@@H](n2cnc3c(N)ncnc32)[C@H](O)[C@@H]1OP(=O)([O-])[O-])[C@@H](O)C(=O)NCCC(=O)NCCS
Reaction SMILES (left to right): CCCCCCCC/C=C\CCCCCCCC(=O)OC[C@@H](O)COP(=O)([O-])[O-].CCCCCCCCCCCCCC(=O)SCCNC(=O)CCNC(=O)[C@H](O)C(C)(C)COP(=O)([O-])OP(=O)([O-])OC[C@H]1O[C@@H](N2C=NC3=C2N=CN=C3N)[C@H](O)[C@@H]1OP(=O)([O-])[O-]>>CCCCCCCC/C=C\CCCCCCCC(=O)OC[C@H](COP(=O)([O-])[O-])OC(=O)CCCCCCCCCCCCC.CC(C)(COP(=O)([O-])OP(=O)([O-])OC[C@H]1O[C@@H](N2C=NC3=C2N=CN=C3N)[C@H](O)[C@@H]1OP(=O)([O-])[O-])[C@@H](O)C(=O)NCCC(=O)NCCS
Status: approved, chemically balanced.
Gene Ontology function: GO:0003841 1-acylglycerol-3-phosphate O-acyltransferase activity
Specific form of: a 1-acyl-sn-glycero-3-phosphate + an acyl-CoA = a 1,2-diacyl-sn-glycero-3-phosphate + CoA (RHEA:19709)

Enzymes curated in Swiss-Prot (18 proteins, 8 organisms):
- Homo sapiens (Human): AGPAT2, 1-acyl-sn-glycerol-3-phosphate acyltransferase beta (O15120; physiological direction left-to-right; experimental; PMID:21873652); GPAT3, Glycerol-3-phosphate acyltransferase 3 (Q53EU6; physiological direction left-to-right; experimental; PMID:19318427); LPCAT2, Lysophosphatidylcholine acyltransferase 2 (Q7L5N7; physiological direction left-to-right; experimental; PMID:20363836); AGPAT1, 1-acyl-sn-glycerol-3-phosphate acyltransferase alpha (Q99943; physiological direction left-to-right; experimental; PMID:21873652, PMID:9461603); AGPAT5, 1-acyl-sn-glycerol-3-phosphate acyltransferase epsilon (Q9NUQ2; physiological direction left-to-right; experimental; PMID:21173190)
- Bos taurus (Bovine): AGPAT1, 1-acyl-sn-glycerol-3-phosphate acyltransferase alpha (Q95JH2; physiological direction left-to-right; by similarity)
- Danio rerio (Zebrafish) (Brachydanio rerio): lpcat2, Lysophosphatidylcholine acyltransferase 2 (Q502J0; physiological direction left-to-right; by similarity); gpat3, Glycerol-3-phosphate acyltransferase 3 (Q6DG38; physiological direction left-to-right; by similarity)
- Gallus gallus (Chicken): GPAT3, Glycerol-3-phosphate acyltransferase 3 (Q5ZLL8; physiological direction left-to-right; by similarity)
- Mus musculus (Mouse): Agpat1, 1-acyl-sn-glycerol-3-phosphate acyltransferase alpha (O35083; physiological direction left-to-right; by similarity); Lpcat2, Lysophosphatidylcholine acyltransferase 2 (Q8BYI6; physiological direction left-to-right; by similarity); Gpat3, Glycerol-3-phosphate acyltransferase 3 (Q8C0N2; physiological direction left-to-right; by similarity); Agpat2, 1-acyl-sn-glycerol-3-phosphate acyltransferase beta (Q8K3K7; physiological direction left-to-right; by similarity); Agpat5, 1-acyl-sn-glycerol-3-phosphate acyltransferase epsilon (Q9D1E8; physiological direction left-to-right; by similarity)
- Ovis aries (Sheep): AGPAT1, 1-acyl-sn-glycerol-3-phosphate acyltransferase alpha (Q95JH0; physiological direction left-to-right; by similarity)
- Rattus norvegicus (Rat): Lpcat2, Lysophosphatidylcholine acyltransferase 2 (P0C1Q3; physiological direction left-to-right; by similarity); Gpat3, Glycerol-3-phosphate acyltransferase 3 (Q4V8J4; physiological direction left-to-right; by similarity)
- Xenopus laevis (African clawed frog): gpat3, Glycerol-3-phosphate acyltransferase 3 (Q68F37; physiological direction left-to-right; by similarity)

Literature: PMID:21173190, PMID:21873652, PMID:19318427, PMID:20363836
